Type: complex
Organism: Homo sapiens

Targets:
[this complex] up-regulates Cell_polarity (phenotype) (indirect). PMID 23397623

Regulator: Scribble_complex_DLG3-LLGL2_variant
Identifier: SIGNOR-C504
Members: SCRIB, LLGL2, DLG3